Pathway figure: Possible mechanisms of regulation of DP thymocytes by multiple factors
Paper: Transcription factor network regulating CD4+CD8+ thymocyte survival. Ruiqing Wang, et al. Crit Rev Immunol. ;31(6):447-458. PMC3281554, F2
Text mining of the figure suggests these Homo sapiens genes: EGR3, CTNNB1, ID3, RORC
Text mining of the figure suggests these Mus musculus genes: Egr3, Ctnnb1, Id3, Rorc, dp

Caption: Model for possible mechanisms of regulation of DP thymocytes by multiple factors. Activation of RORγt transcription requires cooperation of the transcription factors TCF-1 and HEB. There are three possible pathways responsible for activation of TCF-1. (1) preTCR signals might activate β-catenin, which translocates into the nucleus and switches TCF-1 from a repressor to an activator, eventually leading to induction of RORγt transcription. (2) Activation of β-catenin could also result from the binding of Wnt ligands to the Frizzled receptor in the canonical Wnt signaling pathway. (3) preTCR signals might induce TCF-1 transcription independently of β-catenin. These three possible pathways may be non-exclusive, and could have synergy that leads to maximal activation of TCF-1 at the DN4 and DP stages. Compared to TCF-1, which upon activation functions to stimulate RORγt transcription, HEB seems to mediate fine-tuning of RORγt transcription. At the DN to DP transition, preTCR signals upregulate Egr3 transiently. Egr3-induced Id3 sequesters E proteins such as HEB from binding to the RORγt promoter. Because both HEB and TCF-1 are required for substantial induction of RORγt, the absence of HEB leads to reduction of RORγt expression. When thymocytes differentiate to the DP stage, Egr3 subsides and Id3 is removed, which leads to recovery of HEB activity. HEB then binds to the RORγt promoter, together with already activated TCF-1, and leads to stimulation of maximal RORγt transcription. HEB binds to two E-box sites 200 bp upstream of the RORγt transcription starting site, whereas TCF-1 targets the 200 bp fragment between the RORγt transcription starting site and translation starting site, as determined based on our ChIP assay results. Whether HEB and TCF-1 interact with and influence each other’s activity remains unknown. RORγt and c-Myb cooperate in upregulating Bcl-xL, which eventually leads to protection of DP thymocytes from apoptosis. Mcl-1 could also enhance DP thymocyte survival; however, it is not essential and may only partially compensate for lack of Bcl-xL. Dashed lines indicate pathways and interactions that have not yet been proven.
